# Pkdcc (protein kinase domain containing, cytoplasmic)

Organism: Rattus norvegicus
Source: PhosphoSitePlus kinase-substrate dataset
Notation: residue and position, then seven residues on each side, with modifiable residues in lower case

Substrates (1):
- Hdac5 (histone deacetylase 5): S322 RPLSRTQsSPLPQSP (in vivo, human kinase); S83 FPLRKTAsEPNLKVR (in vivo, human kinase)
